Anaplerotic Reactions in Shigella flexneri 2002017
Subsystem of iSFxv_1172, a genome-scale metabolic model of Shigella flexneri 2002017. It holds 7 reactions and 8 genes.

1. Isocitrate lyase (ICL), EC 4.1.3.1
   Isocitrate → Glyoxylate + Succinate  (cytosol)
   Genes: aceA [SFxv_4451]

2. Malate synthase (MALS), EC 2.3.3.9
   Acetyl-CoA + Glyoxylate + H2O → CoA + H+ + L-Malate  (cytosol)
   Genes: glcB [SFxv_3309]

3. Malic enzyme (NADP) (ME2), EC 1.1.1.40
   L-Malate + NADP+ → CO2 + NADPH + Pyruvate  (cytosol)
   Genes: maeB [SFxv_2759]

4. Inorganic diphosphatase (PPA), EC 3.6.1.1
   H2O + Diphosphate → H+ + 2 Phosphate  (cytosol)
   Genes: surE [SFxv_3035] or ppa [SFxv_4649] or ppx [SFxv_2800]

5. Inorganic triphosphatase (PPA2), EC 3.6.1.25
   H2O + Inorganic triphosphate → H+ + Phosphate + Diphosphate  (cytosol)
   Genes: ppx [SFxv_2800] or surE [SFxv_3035]

6. Phosphoenolpyruvate carboxylase (PPC), EC 4.1.1.31
   CO2 + H2O + Phosphoenolpyruvate → H+ + Oxaloacetate + Phosphate  (cytosol)
   Genes: ppc [SFxv_4396]

7. Phosphoenolpyruvate carboxykinase (PPCK), EC 4.1.1.49
   ATP + Oxaloacetate → ADP + CO2 + Phosphoenolpyruvate  (cytosol)
   Genes: pck [SFxv_3735]

Genes: aceA, glcB, maeB, surE, ppa, ppx, ppc, pck